Automatic matches of the figure's words to Homo sapiens gene names (unchecked): LDHA, LDHB, ACSS2

Caption: Metabolic pathway of lactate production, transmembrane transport, and its role as a substrate for lactylation modification. Glucose is converted to pyruvate via glycolysis. Pyruvate is reduced to lactate by LDHA, whereas LDHB catalyzes the reverse reaction. Hypoxia and the Warburg effect promote aerobic glycolysis, leading to lactate accumulation. In addition, glutaminolysis and fatty acid metabolism modulate lactate production through metabolic reprogramming. Lactate is transported across the membrane mainly by MCT1 and MCT4, the direction of transport depends on cell type. Intracellular lactate is converted to lactyl-CoA by ACSS2 via a lactyl-AMP intermediate. Lactyl-CoA serves as the acyl donor for lactylation of histones and nonhistone proteins, regulating gene transcription and protein function
Paper: The enzymatic mechanisms of lactylation and its role in gynecological diseases: a comprehensive review. Min Zhang, et al. Front Immunol. 2026 Apr 30;17(NA). PMC13171315, F1
Pathway figure: Metabolic pathway of lactate production, transmembrane transport, and its role as a substrate for lactylation modification
